CNTROB
Type: protein
Organism: Homo sapiens
Identifier: Q8N137
Protein name: Centrobin

Curated causal relations that act on it:
PLK1 (Serine/threonine-protein kinase PLK1) up-regulates the activity of CNTROB by phosphorylation.
  Evidence (PMID 23291182; Homo sapiens): However, unlike NEK2, PLK1 phosphorylation enhances the microtubule stabilizing activity of centrobin [22]. PLK1 phosphorylation of centrobin is critical for bipolar spindle formation.

NEK2 (Serine/threonine-protein kinase Nek2) down-regulates the activity of CNTROB by phosphorylation.
  Evidence (PMID 23291182; Homo sapiens): The opposite outcomes in NEK2- and centrobin-depleted cells suggest that NEK2 antagonizes biological functions of centrobin. These results suggest that NEK2 phosphorylates specific sites of centrobin, which are distinct from the PLK1 phosphorylation sites.